Escherichia coli str. B substr. BL21(DE3) (BioModels MODEL2408040002): Reactions with no subsystem (part 4 of 6)
Organism: Escherichia coli
865 reactions and 504 genes.

443. L-serine dehydrogenase, EC 1.1.1.276
   NADP+ + L-Serine <-> 2-Aminomalonate semialdehyde + H+ + NADPH  (cytosol)
   Genes: ydfG

444. D-serine dehydrogenase
   NADP+ + D-Serine <-> 2-Aminomalonate semialdehyde + H+ + NADPH  (cytosol)
   Genes: ydfG

445. Nitric oxide dioxygenase, EC 1.14.12.17
   NADPH + 2 Nitric oxide + 2 O2 -> H+ + NADP+ + 2 Nitrate  (cytosol)
   Genes: hmp

446. Nitric oxide dioxygenase, EC 1.14.12.17
   NADH + 2 Nitric oxide + 2 O2 -> H+ + NAD+ + 2 Nitrate  (cytosol)
   Genes: hmp

447. 2,3-diaminopropionate amonnia lyase, EC 4.3.1.15
   2,3-diaminopropionate + H2O -> 2 Ammonium + Pyruvate  (cytosol)
   Genes: ygeX

448. B-galactosidase, EC 3.2.1.108, 3.2.1.23
   H2O + Lactose -> D-Galactose + D-Glucose  (periplasm)
   Genes: bglX

449. Glycerophosphodiester phosphodiesterase (Glycerophosphoinositol), EC 3.1.4.44
   Sn-Glycero-3-phospho-1-inositol + H2O -> Glycerol 3-phosphate + H+ + Myo-Inositol  (periplasm)
   Genes: glpQ

450. Fe-enterobactin reduction (Fe(III)-unloading)
   2 Fe-enterobactin + Reduced FMN -> 2 Enterochelin + 2 Fe2+ + FMN + 2 H+  (cytosol)

451. Fe(III)hydroxamate reductase
   FADH2 + 2 Fe(III)hydroxamate -> FAD + 2 Fe2+ + 2 Fe(III)hydoxamate, unloaded + 2 H+  (cytosol)

452. Enterobactin Fe(III) binding (spontaneous)
   Enterochelin + Fe3+ -> Fe-enterobactin  (extracellular space)
   Genes: none (spontaneous)

453. Fe(III) hydroxamate Fe-loading reaction (spontaneaous)
   Fe3+ + Fe(III)hydoxamate, unloaded -> Fe(III)hydroxamate  (extracellular space)
   Genes: none (spontaneous)

454. N-Acetyl-D-glucosamine(anhydrous)N-Acetylmuramyl-tetrapeptide amidase
   N-Acetyl-D-glucosamine(anhydrous)N-Acetylmuramyl-tetrapeptide + H2O -> L-alanine-D-glutamate-meso-2,6-diaminoheptanedioate-D-alanine + N-Acetyl-D-glucosamine(anhydrous)N-Acetylmuramic acid  (cytosol)
   Genes: ampD

455. Tetrapeptide L,D-carboxypeptidase
   L-alanine-D-glutamate-meso-2,6-diaminoheptanedioate-D-alanine + H2O -> L-alanine-D-glutamate-meso-2,6-diaminoheptanedioate + D-Alanine  (cytosol)
   Genes: ldcA

456. L-alanyl-gamma-D-glutamyl-meso-diaminopimelate hydrolase
   L-alanine-D-glutamate-meso-2,6-diaminoheptanedioate + H2O -> Meso-2,6-Diaminoheptanedioate + L-alanine-D-glutamate  (cytosol)
   Genes: mpaA

457. UDP-N-acetylmuramoyl-L-alanyl-D-glutamyl-meso-2,6-diaminopimelate synthetase, EC 6.3.2.13
   Meso-2,6-Diaminoheptanedioate + ATP + UDP-N-acetylmuramoyl-L-alanyl-D-glutamate -> ADP + H+ + Phosphate + UDP-N-acetylmuramoyl-L-alanyl-D-gamma-glutamyl-meso-2,6-diaminopimelate  (cytosol)
   Genes: murE

458. UDP-N-acetylmuramoyl-L-alanyl-D-glutamyl-meso-2,6-diaminopimeloyl-D-alanyl-D-alanine synthetase, EC 6.3.2.10
   D-Alanyl-D-alanine + ATP + UDP-N-acetylmuramoyl-L-alanyl-D-gamma-glutamyl-meso-2,6-diaminopimelate -> ADP + H+ + Phosphate + UDP-N-acetylmuramoyl-L-alanyl-D-glutamyl-meso-2,6-diaminopimeloyl-D-alanyl-D-alanine  (cytosol)
   Genes: murF

459. L-alanyl-gamma-glutamate epimerase, EC 5.1.1.20
   L-alanine-D-glutamate <-> L-alanine-L-glutamate  (cytosol)
   Genes: ycjG

460. L-alanyl-gamma-L-glutamate peptidase, EC 3.4.13.18
   L-alanine-L-glutamate + H2O -> L-Alanine + L-Glutamate  (cytosol)
   Genes: pepD

461. UDP-N-acetylmuramate:L-alanyl-gamma-D-glutamyl-meso-diaminopimelate ligase
   L-alanine-D-glutamate-meso-2,6-diaminoheptanedioate + ATP + UDP-N-acetylmuramate -> ADP + H+ + Phosphate + UDP-N-acetylmuramoyl-L-alanyl-D-gamma-glutamyl-meso-2,6-diaminopimelate  (cytosol)
   Genes: mpl

462. D-Amino acid dehydrogenase, EC 1.4.99.1
   D-Alanine + FAD + H2O -> FADH2 + Ammonium + Pyruvate  (cytosol)
   Genes: dadA

463. UDP-N-acetylmuramate:L-alanyl-gamma-D-glutamyl-meso-diaminopimelate-D-alanine ligase
   L-alanine-D-glutamate-meso-2,6-diaminoheptanedioate-D-alanine + ATP + UDP-N-acetylmuramate -> ADP + H+ + Phosphate + UDP-N-acetylmuramoyl-L-alanyl-D-gamma-glutamyl-meso-2,6-diaminopimelate-D-alanine  (cytosol)
   Genes: mpl

464. UDP-N-acetylmuramoyl-L-alanyl-D-gamma-glutamyl-meso-2,6-diaminopimelate-D-alanine L,D-carboxypeptidase
   H2O + UDP-N-acetylmuramoyl-L-alanyl-D-gamma-glutamyl-meso-2,6-diaminopimelate-D-alanine -> D-Alanine + UDP-N-acetylmuramoyl-L-alanyl-D-gamma-glutamyl-meso-2,6-diaminopimelate  (cytosol)
   Genes: ldcA

465. N-Acetyl-D-glucosamine(anhydrous)N-Acetylmuramyl beta -1,4-N-acetylglucosaminidase
   N-Acetyl-D-glucosamine(anhydrous)N-Acetylmuramic acid + H2O -> N-Acetyl-D-glucosamine + 1,6-anhydrous-N-Acetylmuramate  (cytosol)
   Genes: nagZ

466. 1,6-anhydrous-N-Acetylmuramate kinase
   1,6-anhydrous-N-Acetylmuramate + ATP + H2O -> N-acetylmuramate 6-phosphate + ADP + H+  (cytosol)
   Genes: anmK

467. UDPgalactose pyrophosphohydrolase, EC 3.6.1.45
   H2O + UDPgalactose -> Alpha-D-Galactose 1-phosphate + 2 H+ + UMP  (periplasm)
   Genes: ushA

468. D-galactose 1-phosphatase, EC 3.1.3.94
   Alpha-D-Galactose 1-phosphate + H2O -> D-Galactose + Phosphate  (periplasm)
   Genes: agp

469. UDP-N-acetyl-D-glucosamine pyrophosphohydrolase (periplasm), EC 3.6.1.45
   H2O + UDP-N-acetyl-D-glucosamine -> N-Acetyl-D-glucosamine 1-phosphate + 2 H+ + UMP  (periplasm)
   Genes: ushA

470. N-acetyl-D-glucosamine 1-phosphatase (periplasm), EC 3.1.3.10
   N-Acetyl-D-glucosamine 1-phosphate + H2O -> N-Acetyl-D-glucosamine + Phosphate  (periplasm)

471. UDP-N-acetyl-D-galactosamine pyrophosphohydrolase (periplasm), EC 3.6.1.45
   H2O + UDP-N-acetyl-D-galactosamine -> N-Acetyl-D-galactosamine 1-phosphate + 2 H+ + UMP  (periplasm)
   Genes: ushA

472. N-acetyl-D-galactosamine 1-phosphatase (periplasm), EC 3.1.3.10
   N-Acetyl-D-galactosamine 1-phosphate + H2O -> N-Acetyl-D-galactosamine + Phosphate  (periplasm)

473. UDP-D-glucuronate pyrophosphohydrolase (periplasm)
   H2O + UDP-D-glucuronate -> D-Glucuronate 1-phosphate + 2 H+ + UMP  (periplasm)
   Genes: ushA

474. Glucuronate 1-phosphate phosphatase (periplasm)
   D-Glucuronate 1-phosphate + H2O -> D-Glucuronate + Phosphate  (periplasm)

475. Ferrichrome reductase
   FADH2 + 2 Ferrichrome -> FAD + 2 Fe2+ + 2 Ferrichrome minus Fe(III) + 2 H+  (cytosol)

476. Ferrichrome reductase
   2 Ferrichrome + Reduced FMN -> 2 Fe2+ + 2 Ferrichrome minus Fe(III) + FMN + 2 H+  (cytosol)

477. Ferrichrome Fe(III)-loading reaction (spontaneous)
   Fe3+ + Ferrichrome minus Fe(III) -> Ferrichrome  (extracellular space)
   Genes: none (spontaneous)

478. Aerobactin reductase
   2 Aerobactin + FADH2 -> 2 Aerobactin minus Fe3 + FAD + 2 Fe2+ + 2 H+  (cytosol)

479. Aerobactin reductase
   2 Aerobactin + Reduced FMN -> 2 Aerobactin minus Fe3 + 2 Fe2+ + FMN + 2 H+  (cytosol)

480. Aerobactin Fe-loading reaction (spontaneous)
   Aerobactin minus Fe3 + Fe3+ -> Aerobactin  (extracellular space)
   Genes: none (spontaneous)

481. Ferroxamine Fe3-loading reaction (spontaneous)
   Fe3+ + Ferroxamine minus Fe(3) -> Generic ferrioxamine-Fe-III  (extracellular space)
   Genes: none (spontaneous)

482. Ferroxamine reductase
   FADH2 + 2 Generic ferrioxamine-Fe-III -> FAD + 2 Fe2+ + 2 Ferroxamine minus Fe(3) + 2 H+  (cytosol)
   Genes: fhuF

483. Ferroxamine reductase
   2 Generic ferrioxamine-Fe-III + Reduced FMN -> 2 Fe2+ + 2 Ferroxamine minus Fe(3) + FMN + 2 H+  (cytosol)
   Genes: fhuF

484. Phospho-L-threonine phosphatase (periplasmic), EC 3.1.3.-
   H2O + L-Threonine O-3-phosphate -> Phosphate + L-Threonine  (periplasm)
   Genes: aphA or phoA

485. Ribose 5-phosphate phosphatase
   H2O + Alpha-D-Ribose 5-phosphate -> Phosphate + D-Ribose  (periplasm)
   Genes: aphA or phoA

486. Phospho-L-tyrosine phosphatase (periplasmic)
   H2O + Phosphotyrosine -> Phosphate + L-Tyrosine  (periplasm)
   Genes: aphA

487. Fatty-acid-CoA thioesterase (octadecenoate)
   H2O + Octadecenoyl-CoA (n-C18:1CoA) -> CoA + H+ + Octadecenoate (n-C18:1)  (cytosol)
   Genes: tesB

488. Fatty-acid-CoA thioesterase (tetradecanoate), EC 3.1.2.2
   H2O + Tetradecanoyl-CoA (n-C14:0CoA) -> CoA + H+ + Tetradecanoate (n-C14:0)  (cytosol)
   Genes: tesB

489. Coprogen(Fe(III)) reductase
   2 Coprogen + FADH2 -> 2 Coprogen unloaded (no Fe(III)) + FAD + 2 Fe2+ + 2 H+  (cytosol)

490. Coprogen(Fe(III)) reductase
   2 Coprogen + Reduced FMN -> 2 Coprogen unloaded (no Fe(III)) + 2 Fe2+ + FMN + 2 H+  (cytosol)

491. Alpha-amylase (periplasm)
   1,4-alpha-D-glucan -> Maltohexaose  (periplasm)
   Genes: malS

492. Coprogen Fe-loading reaction (spontaneaous)
   Coprogen unloaded (no Fe(III)) + Fe3+ -> Coprogen  (extracellular space)
   Genes: none (spontaneous)

493. ATP amine hydrolysis (spontaneous), EC 3.5.4.17, 3.5.4.18
   ATP + H2O + H+ -> ITP + Ammonium  (cytosol)
   Genes: none (spontaneous)

494. Adentylate kinase (ITP)
   AMP + ITP <-> ADP + IDP  (cytosol)
   Genes: adk

495. GTP amine hydrolysis (spontaneous)
   GTP + H2O + H+ -> Ammonium + XTP  (cytosol)
   Genes: none (spontaneous)

496. Nucleoside-triphosphatase (XTP), EC 3.6.1.-
   H2O + XTP -> H+ + Phosphate + XDP  (cytosol)
   Genes: yjjX

497. GDP-mannose mannosyl hydrolase
   GDP-D-mannose + H2O -> GDP + H+ + D-Mannose  (cytosol)
   Genes: gmm

498. GDP diphosphokinase, EC 2.7.6.5
   ATP + GDP -> AMP + H+ + Guanosine 3',5'-bis(diphosphate)  (cytosol)
   Genes: relA or spoT

499. Ribose 1-phosphokinase
   ATP + Alpha-D-Ribose 1-phosphate -> ADP + H+ + D-Ribose 1,5-bisphosphate  (cytosol)

500. 5'-nucleotidase (dIMP)
   DIMP C10H12N4O7P + H2O -> Deoxyinosine + Phosphate  (cytosol)
   Genes: yrfG or umpG or yfbR

501. Glycerophosphodiester phosphodiesterase (Glycerophosphoserine), EC 3.1.4.46
   Glycerophosphoserine + H2O -> Glycerol 3-phosphate + H+ + L-Serine  (periplasm)
   Genes: glpQ

502. NADPH Quinone Reductase (Ubiquinone-8)
   H+ + NADPH + Ubiquinone-8 -> NADP+ + Ubiquinol-8  (cytosol)
   Genes: mdaB

503. N-Acetyl-D-glucosamine(anhydrous)N-Acetylmuramyl-tetrapeptide L,D-carboxypeptidase
   N-Acetyl-D-glucosamine(anhydrous)N-Acetylmuramyl-tetrapeptide + H2O -> D-Alanine + N-Acetyl-D-glucosamine(anhydrous)N-Acetylmuramyl-tripeptide  (cytosol)
   Genes: ldcA

504. N-Acetyl-D-glucosamine(anhydrous)N-Acetylmuramyl-tripeptide amidase
   N-Acetyl-D-glucosamine(anhydrous)N-Acetylmuramyl-tripeptide + H2O -> L-alanine-D-glutamate-meso-2,6-diaminoheptanedioate + N-Acetyl-D-glucosamine(anhydrous)N-Acetylmuramic acid  (cytosol)
   Genes: ampD

505. N-Acetyl-D-glucosamine(anhydrous)N-Acetylmuramyl-tripeptide beta -1,4-N-acetylglucosaminidase
   N-Acetyl-D-glucosamine(anhydrous)N-Acetylmuramyl-tripeptide + H2O -> N-Acetyl-D-glucosamine + 1,6-anhydrous-N-Acetylmuramyl-tripeptide  (cytosol)
   Genes: nagZ

506. Anhydrous-N-Acetylmuramyl-tripeptide amidase
   1,6-anhydrous-N-Acetylmuramyl-tripeptide + H2O -> L-alanine-D-glutamate-meso-2,6-diaminoheptanedioate + 1,6-anhydrous-N-Acetylmuramate  (cytosol)
   Genes: ampD

507. Propane-1,2-diol:NADP+ 1-oxidoreductase, EC 1.1.1.-
   H+ + D-Lactaldehyde + NADPH -> (R)-Propane-1,2-diol + NADP+  (cytosol)
   Genes: yahK

508. 5'-nucleotidase (dIMP) (periplasm)
   DIMP C10H12N4O7P + H2O -> Deoxyinosine + Phosphate  (periplasm)
   Genes: ushA or aphA

509. Trans-aconitate methyltransferase, EC 2.1.1.144
   Trans-Aconitate + S-Adenosyl-L-methionine -> E-3-carboxy-2-pentenedioate 6-methyl ester + S-Adenosyl-L-homocysteine  (cytosol)
   Genes: tam

510. N-methyltryptophan oxidase, EC 1.5.3.2
   N-Methyltryptophan + H2O + O2 -> Formaldehyde + Hydrogen peroxide + L-Tryptophan  (cytosol)
   Genes: solA

511. NMN nucleosidase, EC 3.2.2.14
   H2O + NMN -> H+ + Nicotinamide + Alpha-D-Ribose 5-phosphate  (cytosol)

512. L-allo-Threonine Aldolase
   L-Allo-threonine -> Acetaldehyde + Glycine  (cytosol)
   Genes: glyA or ltaE

513. Polyphosphate kinase
   ATP + Phosphate -> ADP + Diphosphate  (cytosol)
   Genes: ppk

514. 2,5-diketo-D-gluconate reductase (NADH)
   2,5-diketo-D-gluconate + H+ + NADH -> 5-Dehydro-D-gluconate + NAD+  (cytosol)
   Genes: ghrB

515. Glycerol 2-phosphate phosphatase (periplasmic), EC 3.1.3.19
   Glycerol 2-phosphate + H2O -> Glycerol + Phosphate  (periplasm)
   Genes: aphA or phoA

516. Cardiolipin synthase (periplasmic, n-C18:0)
   2 Phosphatidylglycerol (dioctadecanoyl, n-C18:0) <-> Cardiolipin (tetraoctadecanoyl, n-C18:0) + Glycerol  (periplasm)
   Genes: clsA or clsB

517. Cardiolipin hydrolase (periplasm, n-C18:0)
   Cardiolipin (tetraoctadecanoyl, n-C18:0) + H2O -> H+ + 1,2-dioctadecanoyl-sn-glycerol 3-phosphate + Phosphatidylglycerol (dioctadecanoyl, n-C18:0)  (periplasm)

518. Phosphatidate phosphatase (periplasmic, n-C18:0)
   H2O + 1,2-dioctadecanoyl-sn-glycerol 3-phosphate -> 1,2-Diacyl-sn-glycerol (dioctadecanoyl, n-C18:0) + Phosphate  (periplasm)
   Genes: pgpB

519. Phospholipase A2 (phosphatidate, n-C18:0) (periplasm), EC 3.1.1.4
   H2O + 1,2-dioctadecanoyl-sn-glycerol 3-phosphate -> 1-octadecanoyl-sn-glycerol 3-phosphate + H+ + Octadecanoate (n-C18:0)  (periplasm)
   Genes: pldA

520. Lysophospholipase L1 (2-acylglycerophosphotidate, n-C18:0) (periplasm), EC 3.1.1.5
   1-octadecanoyl-sn-glycerol 3-phosphate + H2O -> Glycerol 3-phosphate + H+ + Octadecanoate (n-C18:0)  (periplasm)
   Genes: tesA

521. Phospholipase A1 (phosphatidate, n-C18:0) (periplasm), EC 3.1.1.32
   H2O + 1,2-dioctadecanoyl-sn-glycerol 3-phosphate -> 2-octadecanoyl-sn-glycerol 3-phosphate + Octadecanoate (n-C18:0)  (periplasm)
   Genes: pldA

522. Phospholipase A1 (phosphatidylglycerol, n-C18:0) (periplasm)
   H2O + Phosphatidylglycerol (dioctadecanoyl, n-C18:0) -> 2-Acyl-sn-glycero-3-phosphoglycerol (n-C18:0) + H+ + Octadecanoate (n-C18:0)  (periplasm)
   Genes: pldA

523. Phospholipase A2 (phosphatidylglycerol, n-C18:0) (periplasm)
   H2O + Phosphatidylglycerol (dioctadecanoyl, n-C18:0) -> 1-Acyl-sn-glycero-3-phosphoglycerol (n-C18:0) + H+ + Octadecanoate (n-C18:0)  (periplasm)
   Genes: pldA

524. Lysophospholipase L1 (2-acylglycerophosphoglycerol, n-C18:0) (periplasm)
   1-Acyl-sn-glycero-3-phosphoglycerol (n-C18:0) + H2O -> Glycerophosphoglycerol + H+ + Octadecanoate (n-C18:0)  (periplasm)
   Genes: tesA

525. Glycerophosphodiester phosphodiesterase (Glycerophosphoglycerol), EC 3.1.4.46
   Glycerophosphoglycerol + H2O -> Glycerol 3-phosphate + Glycerol + H+  (periplasm)
   Genes: glpQ

526. Cardiolipin synthase (periplasmic, n-C18:1)
   2 Phosphatidylglycerol (dioctadec-11-enoyl, n-C18:1) <-> Cardiolipin (tetraoctadec-11-enoyl, n-C18:1) + Glycerol  (periplasm)
   Genes: clsA or clsB

527. Cardiolipin hydrolase (periplasm, n-C18:1)
   Cardiolipin (tetraoctadec-11-enoyl, n-C18:1) + H2O -> H+ + 1,2-dioctadec-11-enoyl-sn-glycerol 3-phosphate + Phosphatidylglycerol (dioctadec-11-enoyl, n-C18:1)  (periplasm)

528. Phospholipase A1 (phosphatidate, n-C18:1) (periplasm)
   H2O + 1,2-dioctadec-11-enoyl-sn-glycerol 3-phosphate -> 2-octadec-11-enoyl-sn-glycerol 3-phosphate + Octadecenoate (n-C18:1)  (periplasm)
   Genes: pldA

529. Phospholipase A2 (phosphatidate, n-C18:1) (periplasm)
   H2O + 1,2-dioctadec-11-enoyl-sn-glycerol 3-phosphate -> 1-octadec-11-enoyl-sn-glycerol 3-phosphate + H+ + Octadecenoate (n-C18:1)  (periplasm)
   Genes: pldA

530. Lysophospholipase L1 (2-acylglycerophosphotidate, n-C18:1) (periplasm)
   1-octadec-11-enoyl-sn-glycerol 3-phosphate + H2O -> Glycerol 3-phosphate + H+ + Octadecenoate (n-C18:1)  (periplasm)
   Genes: tesA

531. Phosphatidate phosphatase (periplasmic, n-C18:1)
   H2O + 1,2-dioctadec-11-enoyl-sn-glycerol 3-phosphate -> 1,2-Diacyl-sn-glycerol (dioctadec-11-enoyl, n-C18:1) + Phosphate  (periplasm)
   Genes: pgpB

532. Phospholipase A1 (phosphatidylglycerol, n-C18:1) (periplasm)
   H2O + Phosphatidylglycerol (dioctadec-11-enoyl, n-C18:1) -> 2-Acyl-sn-glycero-3-phosphoglycerol (n-C18:1) + H+ + Octadecenoate (n-C18:1)  (periplasm)
   Genes: pldA

533. Phospholipase A2 (phosphatidylglycerol, n-C18:1) (periplasm)
   H2O + Phosphatidylglycerol (dioctadec-11-enoyl, n-C18:1) -> 1-Acyl-sn-glycero-3-phosphoglycerol (n-C18:1) + H+ + Octadecenoate (n-C18:1)  (periplasm)
   Genes: pldA

534. Lysophospholipase L1 (2-acylglycerophosphoglycerol, n-C18:1) (periplasm)
   1-Acyl-sn-glycero-3-phosphoglycerol (n-C18:1) + H2O -> Glycerophosphoglycerol + H+ + Octadecenoate (n-C18:1)  (periplasm)
   Genes: tesA

535. Cardiolipin synthase (periplasmic, n-C12:0)
   2 Phosphatidylglycerol (didodecanoyl, n-C12:0) <-> Cardiolipin (tetradodecanoyl, n-C12:0) + Glycerol  (periplasm)
   Genes: clsB or clsA

536. Cardiolipin hydrolase (periplasm, n-C12:0)
   Cardiolipin (tetradodecanoyl, n-C12:0) + H2O -> H+ + 1,2-didodecanoyl-sn-glycerol 3-phosphate + Phosphatidylglycerol (didodecanoyl, n-C12:0)  (periplasm)

537. Phosphatidate phosphatase (periplasmic, n-C12:0)
   H2O + 1,2-didodecanoyl-sn-glycerol 3-phosphate -> 1,2-Diacyl-sn-glycerol (didodecanoyl, n-C12:0) + Phosphate  (periplasm)
   Genes: pgpB

538. Phospholipase A2 (phosphatidate, n-C12:0) (periplasm), EC 3.1.1.4
   H2O + 1,2-didodecanoyl-sn-glycerol 3-phosphate -> 1-dodecanoyl-sn-glycerol 3-phosphate + Dodecanoate (n-C12:0) + H+  (periplasm)
   Genes: pldA

539. Lysophospholipase L1 (2-acylglycerophosphotidate, n-C12:0) (periplasm), EC 3.1.1.5
   1-dodecanoyl-sn-glycerol 3-phosphate + H2O -> Dodecanoate (n-C12:0) + Glycerol 3-phosphate + H+  (periplasm)
   Genes: tesA

540. Phospholipase A1 (phosphatidate, n-C12:0) (periplasm), EC 3.1.1.32
   H2O + 1,2-didodecanoyl-sn-glycerol 3-phosphate -> 2-dodecanoyl-sn-glycerol 3-phosphate + Dodecanoate (n-C12:0)  (periplasm)
   Genes: pldA

541. Phospholipase A1 (phosphatidylglycerol, n-C12:0) (periplasm)
   H2O + Phosphatidylglycerol (didodecanoyl, n-C12:0) -> 2-Acyl-sn-glycero-3-phosphoglycerol (n-C12:0) + Dodecanoate (n-C12:0) + H+  (periplasm)
   Genes: pldA

542. Phospholipase A2 (phosphatidylglycerol, n-C12:0) (periplasm)
   H2O + Phosphatidylglycerol (didodecanoyl, n-C12:0) -> 1-Acyl-sn-glycero-3-phosphoglycerol (n-C12:0) + Dodecanoate (n-C12:0) + H+  (periplasm)
   Genes: pldA

543. Lysophospholipase L1 (2-acylglycerophosphoglycerol, n-C12:0) (periplasm)
   1-Acyl-sn-glycero-3-phosphoglycerol (n-C12:0) + H2O -> Dodecanoate (n-C12:0) + Glycerophosphoglycerol + H+  (periplasm)
   Genes: tesA

544. Cardiolipin synthase (periplasmic, n-C16:0)
   2 Phosphatidylglycerol (dihexadecanoyl, n-C16:0) <-> Cardiolipin (tetrahexadecanoyl, n-C16:0) + Glycerol  (periplasm)
   Genes: clsB or clsA

545. Cardiolipin hydrolase (periplasm, n-C16:0)
   Cardiolipin (tetrahexadecanoyl, n-C16:0) + H2O -> H+ + 1,2-dihexadecanoyl-sn-glycerol 3-phosphate + Phosphatidylglycerol (dihexadecanoyl, n-C16:0)  (periplasm)

546. Phosphatidate phosphatase (periplasmic, n-C16:0), EC 3.1.3.4
   H2O + 1,2-dihexadecanoyl-sn-glycerol 3-phosphate -> 1,2-Diacyl-sn-glycerol (dihexadecanoyl, n-C16:0) + Phosphate  (periplasm)
   Genes: pgpB

547. Phospholipase A2 (phosphatidate, n-C16:0) (periplasm), EC 3.1.1.4
   H2O + 1,2-dihexadecanoyl-sn-glycerol 3-phosphate -> 1-hexadecanoyl-sn-glycerol 3-phosphate + H+ + Hexadecanoate (n-C16:0)  (periplasm)
   Genes: pldA

548. Lysophospholipase L1 (2-acylglycerophosphotidate, n-C16:0) (periplasm), EC 3.1.1.5
   1-hexadecanoyl-sn-glycerol 3-phosphate + H2O -> Glycerol 3-phosphate + H+ + Hexadecanoate (n-C16:0)  (periplasm)
   Genes: tesA

549. Phospholipase A1 (phosphatidate, n-C16:0) (periplasm), EC 3.1.1.32
   H2O + 1,2-dihexadecanoyl-sn-glycerol 3-phosphate -> 2-hexadecanoyl-sn-glycerol 3-phosphate + Hexadecanoate (n-C16:0)  (periplasm)
   Genes: pldA

550. Apolipoprotein N-acyltransferase (phosphatidylglycerol, periplasm)
   Applipoprotein + Phosphatidylglycerol (dihexadecanoyl, n-C16:0) -> 2-Acyl-sn-glycero-3-phosphoglycerol (n-C16:0) + Lipoprotein  (periplasm)
   Genes: lpp and lnt

551. Phospholipase A2 (phosphatidylglycerol, n-C16:0) (periplasm)
   H2O + Phosphatidylglycerol (dihexadecanoyl, n-C16:0) -> 1-Acyl-sn-glycero-3-phosphoglycerol (n-C16:0) + H+ + Hexadecanoate (n-C16:0)  (periplasm)
   Genes: pldA

552. Lysophospholipase L1 (2-acylglycerophosphoglycerol, n-C16:0) (periplasm)
   1-Acyl-sn-glycero-3-phosphoglycerol (n-C16:0) + H2O -> Glycerophosphoglycerol + H+ + Hexadecanoate (n-C16:0)  (periplasm)
   Genes: tesA

553. Phospholipase A1 (phosphatidylglycerol, n-C16:0) (periplasm)
   H2O + Phosphatidylglycerol (dihexadecanoyl, n-C16:0) -> 2-Acyl-sn-glycero-3-phosphoglycerol (n-C16:0) + H+ + Hexadecanoate (n-C16:0)  (periplasm)
   Genes: pldA

554. Cardiolipin synthase (periplasmic, n-C16:1)
   2 Phosphatidylglycerol (dihexadec-9-enoyl, n-C16:1) <-> Cardiolipin (tetrahexadec-9-enoyl, n-C16:1) + Glycerol  (periplasm)
   Genes: clsA or clsB

555. Cardiolipin hydrolase (periplasm, n-C16:1)
   Cardiolipin (tetrahexadec-9-enoyl, n-C16:1) + H2O -> H+ + 1,2-dihexadec-9-enoyl-sn-glycerol 3-phosphate + Phosphatidylglycerol (dihexadec-9-enoyl, n-C16:1)  (periplasm)

556. Phosphatidate phosphatase (periplasmic, n-C16:1)
   H2O + 1,2-dihexadec-9-enoyl-sn-glycerol 3-phosphate -> 1,2-Diacyl-sn-glycerol (dihexadec-9-enoyl, n-C16:1) + Phosphate  (periplasm)
   Genes: pgpB

557. Phospholipase A2 (phosphatidate, n-C16:1) (periplasm)
   H2O + 1,2-dihexadec-9-enoyl-sn-glycerol 3-phosphate -> 1-hexadec-9-enoyl-sn-glycerol 3-phosphate + H+ + Hexadecenoate (n-C16:1)  (periplasm)
   Genes: pldA

558. Lysophospholipase L1 (2-acylglycerophosphotidate, n-C16:1) (periplasm)
   1-hexadec-9-enoyl-sn-glycerol 3-phosphate + H2O -> Glycerol 3-phosphate + H+ + Hexadecenoate (n-C16:1)  (periplasm)
   Genes: tesA

559. Phospholipase A1 (phosphatidate, n-C16:1) (periplasm)
   H2O + 1,2-dihexadec-9-enoyl-sn-glycerol 3-phosphate -> 2-hexadec-9-enoyl-sn-glycerol 3-phosphate + Hexadecenoate (n-C16:1)  (periplasm)
   Genes: pldA

560. Phospholipase A1 (phosphatidylglycerol, n-C16:1) (periplasm)
   H2O + Phosphatidylglycerol (dihexadec-9-enoyl, n-C16:1) -> 2-Acyl-sn-glycero-3-phosphoglycerol (n-C16:1) + H+ + Hexadecenoate (n-C16:1)  (periplasm)
   Genes: pldA

561. Phospholipase A2 (phosphatidylglycerol, n-C16:1) (periplasm)
   H2O + Phosphatidylglycerol (dihexadec-9-enoyl, n-C16:1) -> 1-Acyl-sn-glycero-3-phosphoglycerol (n-C16:1) + H+ + Hexadecenoate (n-C16:1)  (periplasm)
   Genes: pldA

562. Lysophospholipase L1 (2-acylglycerophosphoglycerol, n-C16:1) (periplasm)
   1-Acyl-sn-glycero-3-phosphoglycerol (n-C16:1) + H2O -> Glycerophosphoglycerol + H+ + Hexadecenoate (n-C16:1)  (periplasm)
   Genes: tesA

563. Cardiolipin synthase (periplasmic, n-C14:0)
   2 Phosphatidylglycerol (ditetradecanoyl, n-C14:0) <-> Cardiolipin (tetratetradecanoyl, n-C14:0) + Glycerol  (periplasm)
   Genes: clsA or clsB

564. Cardiolipin hydrolase (periplasm, n-C14:0)
   Cardiolipin (tetratetradecanoyl, n-C14:0) + H2O -> H+ + 1,2-ditetradecanoyl-sn-glycerol 3-phosphate + Phosphatidylglycerol (ditetradecanoyl, n-C14:0)  (periplasm)

565. Phosphatidate phosphatase (periplasmic, n-C14:0)
   H2O + 1,2-ditetradecanoyl-sn-glycerol 3-phosphate -> 1,2-Diacyl-sn-glycerol (ditetradecanoyl, n-C14:0) + Phosphate  (periplasm)
   Genes: pgpB

566. Phospholipase A2 (phosphatidate, n-C14:0) (periplasm), EC 3.1.1.4
   H2O + 1,2-ditetradecanoyl-sn-glycerol 3-phosphate -> 1-tetradecanoyl-sn-glycerol 3-phosphate + H+ + Tetradecanoate (n-C14:0)  (periplasm)
   Genes: pldA

567. Lysophospholipase L1 (2-acylglycerophosphotidate, n-C14:0) (periplasm), EC 3.1.1.5
   1-tetradecanoyl-sn-glycerol 3-phosphate + H2O -> Glycerol 3-phosphate + H+ + Tetradecanoate (n-C14:0)  (periplasm)
   Genes: tesA

568. Phospholipase A1 (phosphatidate, n-C14:0) (periplasm), EC 3.1.1.32
   H2O + 1,2-ditetradecanoyl-sn-glycerol 3-phosphate -> 2-tetradecanoyl-sn-glycerol 3-phosphate + Tetradecanoate (n-C14:0)  (periplasm)
   Genes: pldA

569. Phospholipase A1 (phosphatidylglycerol, n-C14:0) (periplasm)
   H2O + Phosphatidylglycerol (ditetradecanoyl, n-C14:0) -> 2-Acyl-sn-glycero-3-phosphoglycerol (n-C14:0) + H+ + Tetradecanoate (n-C14:0)  (periplasm)
   Genes: pldA

570. Phospholipase A2 (phosphatidylglycerol, n-C14:0) (periplasm)
   H2O + Phosphatidylglycerol (ditetradecanoyl, n-C14:0) -> 1-Acyl-sn-glycero-3-phosphoglycerol (n-C14:0) + H+ + Tetradecanoate (n-C14:0)  (periplasm)
   Genes: pldA

571. Lysophospholipase L1 (2-acylglycerophosphoglycerol, n-C14:0) (periplasm)
   1-Acyl-sn-glycero-3-phosphoglycerol (n-C14:0) + H2O -> Glycerophosphoglycerol + H+ + Tetradecanoate (n-C14:0)  (periplasm)
   Genes: tesA

572. Cardiolipin synthase (periplasmic, n-C14:1)
   2 Phosphatidylglycerol (ditetradec-7-enoyl, n-C14:1) <-> Cardiolipin (tetratetradec-7-enoyl, n-C14:1) + Glycerol  (periplasm)
   Genes: clsA or clsB

573. Cardiolipin hydrolase (periplasm, n-C14:1)
   Cardiolipin (tetratetradec-7-enoyl, n-C14:1) + H2O -> H+ + 1,2-ditetradec-7-enoyl-sn-glycerol 3-phosphate + Phosphatidylglycerol (ditetradec-7-enoyl, n-C14:1)  (periplasm)

574. Phosphatidate phosphatase (periplasmic, n-C14:1)
   H2O + 1,2-ditetradec-7-enoyl-sn-glycerol 3-phosphate -> 1,2-Diacyl-sn-glycerol (ditetradec-7-enoyl, n-C14:1) + Phosphate  (periplasm)
   Genes: pgpB

575. Phospholipase A2 (phosphatidate, n-C14:1) (periplasm), EC 3.1.1.4
   H2O + 1,2-ditetradec-7-enoyl-sn-glycerol 3-phosphate -> 1-tetradec-7-enoyl-sn-glycerol 3-phosphate + H+ + Tetradecenoate (n-C14:1)  (periplasm)
   Genes: pldA

576. Lysophospholipase L1 (2-acylglycerophosphotidate, n-C14:1) (periplasm), EC 3.1.1.5
   1-tetradec-7-enoyl-sn-glycerol 3-phosphate + H2O -> Glycerol 3-phosphate + H+ + Tetradecenoate (n-C14:1)  (periplasm)
   Genes: tesA

577. Phospholipase A1 (phosphatidate, n-C14:1) (periplasm), EC 3.1.1.32
   H2O + 1,2-ditetradec-7-enoyl-sn-glycerol 3-phosphate -> 2-tetradec-7-enoyl-sn-glycerol 3-phosphate + Tetradecenoate (n-C14:1)  (periplasm)
   Genes: pldA

578. Phospholipase A1 (phosphatidylglycerol, n-C14:1) (periplasm)
   H2O + Phosphatidylglycerol (ditetradec-7-enoyl, n-C14:1) -> 2-Acyl-sn-glycero-3-phosphoglycerol (n-C14:1) + H+ + Tetradecenoate (n-C14:1)  (periplasm)
   Genes: pldA

579. Phospholipase A2 (phosphatidylglycerol, n-C14:1) (periplasm)
   H2O + Phosphatidylglycerol (ditetradec-7-enoyl, n-C14:1) -> 1-Acyl-sn-glycero-3-phosphoglycerol (n-C14:1) + H+ + Tetradecenoate (n-C14:1)  (periplasm)
   Genes: pldA

580. Lysophospholipase L1 (2-acylglycerophosphoglycerol, n-C14:1) (periplasm)
   1-Acyl-sn-glycero-3-phosphoglycerol (n-C14:1) + H2O -> Glycerophosphoglycerol + H+ + Tetradecenoate (n-C14:1)  (periplasm)
   Genes: tesA

581. N-Acetyl-D-glucosamine(anhydrous)N-Acetylmuramyl-tetrapeptide beta -1,4-N-acetylglucosaminidase
   N-Acetyl-D-glucosamine(anhydrous)N-Acetylmuramyl-tetrapeptide + H2O -> N-Acetyl-D-glucosamine + 1,6-anhydrous-N-Acetylmuramyl-tetrapeptide  (cytosol)
   Genes: nagZ

582. Anhydrous-N-Acetylmuramyl-tetrapeptide L,D-carboxypeptidase
   1,6-anhydrous-N-Acetylmuramyl-tetrapeptide + H2O -> D-Alanine + 1,6-anhydrous-N-Acetylmuramyl-tripeptide  (cytosol)
   Genes: ldcA

583. Anhydrous-N-Acetylmuramyl-tetrapeptide amidase
   1,6-anhydrous-N-Acetylmuramyl-tetrapeptide + H2O -> L-alanine-D-glutamate-meso-2,6-diaminoheptanedioate-D-alanine + 1,6-anhydrous-N-Acetylmuramate  (cytosol)
   Genes: ampD

584. L-allo-threonine dehydrogenase, EC 1.1.1.381
   L-Allo-threonine + NADP+ <-> L-2-Amino-3-oxobutanoate + H+ + NADPH  (cytosol)
   Genes: ydfG

585. L-2-amino-3-oxobutanoate decarboxylation (spontaneous), EC 1.1.1.381
   L-2-Amino-3-oxobutanoate + H+ -> Aminoacetone + CO2  (cytosol)
   Genes: none (spontaneous)

586. Protoporphyrinogen oxidase (aerobic), EC 1.3.3.4
   1.5 O2 + Protoporphyrinogen IX -> 3 H2O + Protoporphyrin  (cytosol)
   Genes: hemG

587. Aldehyde dehydrogenase (propanal, NADP)
   H2O + NADP+ + Propanal -> 2 H+ + NADPH + Propionate (n-C3:0)  (cytosol)
   Genes: ahr or aldB or yqhD

588. D-lactate dehydrogenase
   D-Lactate + Ubiquinone-8 -> Pyruvate + Ubiquinol-8  (cytosol)
   Genes: dld